PHF20L1: innate immunity interactions
Curated in InnateDB. Organism: Homo sapiens.

- APP physically associates with PHF20L1 (physical association). protein array, PMID 21832049